Pathway figure: Over-expression of miR-195-5p blocks the PSAT1-mediated GSK3B/Beta-catenin signaling pathway, thus inhibiting angiogenesis and reducing chemotherapy resistance to DDP
Paper: Overexpression of microRNA-195-5p reduces cisplatin resistance and angiogenesis in ovarian cancer by inhibiting the PSAT1-dependent GSK3β/β-catenin signaling pathway. Jun Dai, et al. J Transl Med. 2019;17:190. PMC6551881, Fig. 8
Text mining of the figure suggests these Homo sapiens genes: CTNNB1, GSK3B, PSAT1

Caption: Over-expression of miR-195-5p blocks the PSAT1-mediated GSK3β/β-catenin signaling pathway, thus inhibiting angiogenesis and reducing chemotherapy resistance to DDP
